Pathway: coenzyme A biosynthesis
Organism: Borrelia duttonii (strain Ly)

Class: Cofactor biosynthesis

Sub-pathway: CoA from (R)-pantothenate
Step 4 of 5: Phosphopantetheine adenylyltransferase, gene coaD (BDU_704), UniProt B5RMP6, EC 2.7.7.3
  (R)-4'-phosphopantetheine + ATP + H(+) = 3'-dephospho-CoA + diphosphate [RHEA:19801]
  Cofactors: Mg(2+)
  Location: Cytoplasm
  Function: Reversibly transfers an adenylyl group from ATP to 4'-phosphopantetheine, yielding dephospho-CoA (dPCoA) and pyrophosphate.
  Evidence for the pathway: by sequence model
